References for The Syntaxin (Syntaxin) Family (TC 8.A.91)
=========================================================

Ampah, K.K., J. Greaves, A.S. Shun-Shion, A.W. Asnawi, J.A. Lidster, L.H. Chamberlain, M.O. Collins, and A.A. Peden. (2018). S-acylation regulates the trafficking and stability of the unconventional Q-SNARE STX19. J Cell Sci 131:.
Borisovska, M. (2018). Syntaxins on granules promote docking of granules via interactions with munc18. Sci Rep 8: 193.
Cheng, X., X. Ma, X. Ding, L. Li, X. Jiang, Z. Shen, S. Chen, W. Liu, W. Gong, and Q. Sun. (2017). Pacer Mediates the Function of Class III PI3K and HOPS Complexes in Autophagosome Maturation by Engaging Stx17. Mol. Cell 65: 1029-1043.e5.
Ghaemmaghami, S., W.K. Huh, K. Bower, R.W. Howson, A. Belle, N. Dephoure, E.K. O'Shea, and J.S. Weissman. (2003). Global analysis of protein expression in yeast. Nature 425: 737-741.
Giovannone, A.J., C. Winterstein, P. Bhattaram, E. Reales, S.H. Low, J.E. Baggs, M. Xu, M.A. Lalli, J.B. Hogenesch, and T. Weimbs. (2018). Soluble syntaxin 3 functions as a transcriptional regulator. J. Biol. Chem. 293: 5478-5491.
Han, J., K. Pluhackova, and R.A. Böckmann. (2017). The Multifaceted Role of SNARE Proteins in Membrane Fusion. Front Physiol 8: 5.
Han, X., C.T. Wang, J. Bai, E.R. Chapman, and M.B. Jackson. (2004). Transmembrane segments of syntaxin line the fusion pore of Ca2+-triggered exocytosis. Science 304: 289-292.
Hutt, D.M., J.M. Baltz, and J.K. Ngsee. (2005). Synaptotagmin VI and VIII and syntaxin 2 are essential for the mouse sperm acrosome reaction. J. Biol. Chem. 280: 20197-20203.
Julia, J., V. Shui, N. Mittal, J. Heim-Hall, and C.L. Blanco. (2019). Microvillus inclusion disease, a diagnosis to consider when abnormal stools and neurological impairments run together due to a rare syntaxin 3 gene mutation. J Neonatal Perinatal Med 12: 313-319.
Kramer, K., M. Sari, K. Schulze, H. Flegel, M. Stehr, I. Mey, A. Janshoff, and C. Steinem. (2022). From LUVs to GUVs─How to Cover Micrometer-Sized Pores with Membranes. J Phys Chem B 126: 8233-8244.
Kuge, H., I. Miyamoto, K.I. Yagyu, and K. Honke. (2020). PLRP2 selectively localizes synaptic membrane proteins via acyl-chain remodeling of phospholipids. J Lipid Res. [Epub: Ahead of Print]
Li, B., Y. Li, F. Liu, X. Tan, Q. Rui, Y. Tong, L. Qiao, R. Gao, G. Li, R. Shi, Y. Li, and Y. Bao. (2019). Overexpressed Tomosyn Binds Syntaxins and Blocks Secretion during Pollen Development. Plant Physiol. 181: 1114-1126.
Li, G., Q. Yang, E.A. Alexander, and J.H. Schwartz. (2005). Syntaxin 1A has a specific binding site in the H3 domain that is critical for targeting of H+-ATPase to apical membrane of renal epithelial cells. Am. J. Physiol. Cell Physiol. 289: C665-672.
Linders, P.T., C.V. Horst, M.T. Beest, and G. van den Bogaart. (2019). Stx5-Mediated ER-Golgi Transport in Mammals and Yeast. Cells 8:.
Liu, L., C. Li, Z.W.N. Teo, B. Zhang, and H. Yu. (2019). The MCTP-SNARE Complex Regulates Florigen Transport in Arabidopsis. Plant Cell. [Epub: Ahead of Print]
Okamoto, M. and T.C. Südhof. (1997). Mints, Munc18-interacting proteins in synaptic vesicle exocytosis. J. Biol. Chem. 272: 31459-31464.
Padmanabhan, P., A.T. Bademosi, R. Kasula, E. Lauwers, P. Verstreken, and F.A. Meunier. (2019). Need for speed: Super-resolving the dynamic nanoclustering of syntaxin-1 at exocytic fusion sites. Neuropharmacology 107554. [Epub: Ahead of Print]
Plooster, M., G. Rossi, M.S. Farrell, J.C. McAfee, J.L. Bell, M. Ye, G.H. Diering, H. Won, S.L. Gupton, and P. Brennwald. (2021). Schizophrenia-Linked Protein tSNARE1 Regulates Endosomal Trafficking in Cortical Neuron.s. J. Neurosci. 41: 9466-9481.
Sajman, J., M. Trus, D. Atlas, and E. Sherman. (2017). The L-type Voltage-Gated Calcium Channel co-localizes with Syntaxin 1A in nano-clusters at the plasma membrane. Sci Rep 7: 11350.
Saxena, S.K., M. Singh, S. Kaur, and C. George. (2006). Distinct domain-dependent effect of syntaxin1A on amiloride-sensitive sodium channel (ENaC) currents in HT-29 colonic epithelial cells. Int J Biol Sci 3: 47-56.
Suga, K., T. Tomiyama, H. Mori, and K. Akagawa. (2004). Syntaxin 5 interacts with presenilin holoproteins, but not with their N- or C-terminal fragments, and affects β-amyloid peptide production. Biochem. J. 381: 619-628.
Szule, J.A. and J.R. Coorssen. (2004). Comment on "Transmembrane segments of syntaxin line the fusion pore of Ca2+-triggered exocytosis". Science 306: 813; author reply 813.
Teh, O.K., Y. Shimono, M. Shirakawa, Y. Fukao, K. Tamura, T. Shimada, and I. Hara-Nishimura. (2013). The AP-1 μ adaptin is required for KNOLLE localization at the cell plate to mediate cytokinesis in Arabidopsis. Plant Cell Physiol. 54: 838-847.
Viret, C. and M. Faure. (2019). Regulation of Syntaxin 17 during Autophagosome Maturation. Trends Cell Biol. 29: 1-3.
Xie, Z., J. Long, J. Liu, Z. Chai, X. Kang, and C. Wang. (2017). Molecular Mechanisms for the Coupling of Endocytosis to Exocytosis in Neuron.s. Front Mol Neurosci 10: 47.
Zhang, Y. and Y.K. Shin. (2006). Transmembrane organization of yeast syntaxin-analogue Sso1p. Biochemistry 45: 4173-4181.